RHEA:83971: N(6)-hydroxy-dATP + H2O = N(6)-hydroxy-dAMP + diphosphate + H(+)

Left side:
- N(6)-hydroxy-dATP [N6-hydroxy-dATP(4−)]: CHEBI:233529; formula C10H12N5O13P3, charge -4; SMILES O=P([O-])([O-])OP(=O)([O-])OP(=O)([O-])OC[C@H]1O[C@@H](n2cnc3c(NO)ncnc32)C[C@@H]1O
- H2O [water]: CHEBI:15377; formula H2O, charge 0; SMILES O
Right side:
- N(6)-hydroxy-dAMP [N6-hydroxy-dAMP(2−)]: CHEBI:233530; formula C10H12N5O7P, charge -2; SMILES O=P([O-])([O-])OC[C@H]1O[C@@H](n2cnc3c(NO)ncnc32)C[C@@H]1O
- diphosphate [diphosphate(3−)]: CHEBI:33019; formula HO7P2, charge -3; SMILES O=P([O-])([O-])OP(=O)([O-])O
- H(+) [hydron]: CHEBI:15378; formula H, charge 1; SMILES [H+]
Reaction SMILES (left to right): O=P([O-])([O-])OP(=O)([O-])OP(=O)([O-])OC[C@H]1O[C@@H](N2C=NC3=C(NO)N=CN=C32)C[C@@H]1O.[H]O[H]>>O=P([O-])([O-])OC[C@H]1O[C@@H](N2C=NC3=C(NO)N=CN=C32)C[C@@H]1O.O=P([O-])([O-])OP(=O)([O-])O.[H+]
Status: approved, chemically balanced.

Enzymes curated in Swiss-Prot (8 proteins, 8 organisms):
- Homo sapiens (Human): ITPA, Inosine triphosphate pyrophosphatase (Q9BY32; physiological direction left-to-right; experimental; PMID:17090528)
- Mus musculus (Mouse): Itpa, Inosine triphosphate pyrophosphatase (Q9D892; physiological direction left-to-right; experimental; PMID:17090528)
- Saccharomyces cerevisiae (strain ATCC 204508 / S288c) (Baker's yeast): HAM1, Inosine triphosphate pyrophosphatase (P47119; physiological direction left-to-right; experimental; PMID:17090528)
- Bos taurus (Bovine): ITPA, Inosine triphosphate pyrophosphatase (Q2KIC5; physiological direction left-to-right; by sequence model)
- Danio rerio (Zebrafish) (Brachydanio rerio): itpa, Inosine triphosphate pyrophosphatase (A5WVX0; physiological direction left-to-right; by sequence model)
- Gallus gallus (Chicken): ITPA, Inosine triphosphate pyrophosphatase (F1NLH9; physiological direction left-to-right; by sequence model)
- Rattus norvegicus (Rat): Itpa, Inosine triphosphate pyrophosphatase (D3ZW55; physiological direction left-to-right; by sequence model)
- Xenopus laevis (African clawed frog): itpa, Inosine triphosphate pyrophosphatase (Q2NLA8; physiological direction left-to-right; by sequence model)

Literature: PMID:8789257, PMID:17090528
